(CH3)3NO (cpd00811) in ModelSEED biochemistry

formula C3H9NO, charge 0, mass 75.0; SMILES C[N+](C)(C)[O-]; InChIKey UYPYRKYUKCHHIB-UHFFFAOYSA-N

Synonyms: Me3N(+)O(-); Me3N(O); N(CH3)3O; N,N-dimethylmethanamine oxide; TMAO; Trimethylamine N-oxide; Trimethylaminoxid; trimethylamine N-oxide

KEGG C01104; MetaCyc TRIMENTHLAMINE-N-O, TRIMETHYLAMINE-N-O; ChEBI 15724; BiGG tmao

Formed in:
- NADH + O2 + (CH3)3N => H2O + NAD + (CH3)3NO (rxn03899, EC 1.14.13.148, 1.14.13.8)
- (CH3)3NO [inside] <=> (CH3)3NO [outside] (rxn09317)
- H2O + (CH3)3N + 2 Cytochromes-C-Oxidized <=> 3 H+ + (CH3)3NO + 2 Cytochromes-C-Reduced (rxn17265, EC 1.7.2.3)
- NADPH + O2 + (CH3)3N => H2O + NADP + (CH3)3NO (rxn39508, EC 1.14.13.148)
- H2O + (CH3)3N + 2 Fe(III)-[cytochrome c] <=> 3 H+ + (CH3)3NO + 2 Fe(II)-[cytochrome c] (rxn49608)
Consumed in:
- H+ + (CH3)3NO => Formaldehyde + (CH3)2NH (rxn01818, EC 4.1.2.32)
- NADH + 2 H+ + (CH3)3NO => H2O + NAD + (CH3)3N (rxn01861, EC 1.6.6.9)
- H+ + (CH3)3NO + FADH2 => H2O + FAD + (CH3)3N (rxn01862, EC 1.6.6.9)
- H+ + (CH3)3NO + Menaquinol 8 => H2O + (CH3)3N + Menaquinone 8 (rxn09313)
- H+ [inside] + (CH3)3NO [inside] + Menaquinol 8 [outside] => H2O [inside] + (CH3)3N [inside] + Menaquinone 8 [outside] (rxn09314)
- H+ + (CH3)3NO + 2-Demethylmenaquinol 8 => H2O + (CH3)3N + 2-Demethylmenaquinone 8 (rxn09315)
- H+ [inside] + (CH3)3NO [inside] + 2-Demethylmenaquinol 8 [outside] => H2O [inside] + (CH3)3N [inside] + 2-Demethylmenaquinone 8 [outside] (rxn09316)
- H+ [inside] + (CH3)3NO [inside] + Ubiquinol-8 [outside] => H2O [inside] + (CH3)3N [inside] + Ubiquinone-8 [outside] (rxn13748)
- 3 H+ + (CH3)3NO + 2 e- <=> H2O + (CH3)3N (rxn26268)
- H+ + (CH3)3NO + Menaquinols <=> H2O + (CH3)3N + Menaquinones (rxn26269, EC 1.7.2.3)
- (CH3)3NO + TORT-MONOMER <=> BOUND-TORT (rxn29016)
- H+ + (CH3)3NO + a menaquinol <=> H2O + (CH3)3N + a menaquinone (rxn49878)
- H+ [outside] + (CH3)3NO [outside] + Menaquinols [inside] <=> H2O [outside] + (CH3)3N [outside] + Menaquinones [inside] (rxn58775)
- 3 H+ [outside] + (CH3)3NO [outside] + 2 e- [inside] <=> H2O [outside] + (CH3)3N [outside] (rxn59197)